Pathway: L-arginine biosynthesis
Organism: Picrophilus torridus (strain ATCC 700027 / DSM 9790 / JCM 10055 / NBRC 100828 / KAW 2/3)

Class: Amino-acid biosynthesis

Member: Putative [LysW]-L-2-aminoadipate/[LysW]-L-glutamate phosphate reductase, gene lysY (PTO1472), UniProt Q6KYZ5, EC 1.2.1.103, 1.2.1.106
  [amino-group carrier protein]-C-terminal-N-(1-carboxy-5-oxopentan-1-yl)-L-glutamine + phosphate + NADP(+) = [amino-group carrier protein]-C-terminal-N-(1-carboxy-5-phosphooxy-5-oxopentan-1-yl)-L-glutamine + NADPH + H(+) [RHEA:41948]
  [amino-group carrier protein]-C-terminal-gamma-(L-glutamyl-5-semialdehyde)-L-glutamate + phosphate + NADP(+) = [amino-group carrier protein]-C-terminal-gamma-(5-phospho-L-glutamyl)-L-glutamate + NADPH + H(+) [RHEA:52668]
  Location: Cytoplasm
  Evidence for the pathway: by sequence model

Sub-pathway: L-arginine from L-ornithine and carbamoyl phosphate
Step 1 of 3: Ornithine carbamoyltransferase, gene argF (PTO0732), UniProt Q6L135, EC 2.1.3.3
  carbamoyl phosphate + L-ornithine = L-citrulline + phosphate + H(+) [RHEA:19513]
  Location: Cytoplasm
  Function: Reversibly catalyzes the transfer of the carbamoyl group from carbamoyl phosphate (CP) to the N(epsilon) atom of ornithine (ORN) to produce L-citrulline.
  Evidence for the pathway: by sequence model
Step 2 of 3: Argininosuccinate synthase, gene argG (PTO0530), UniProt Q6L1N7, EC 6.3.4.5
  L-citrulline + L-aspartate + ATP = 2-(N(omega)-L-arginino)succinate + AMP + diphosphate + H(+) [RHEA:10932]
  Location: Cytoplasm
  Evidence for the pathway: by sequence model
